Organism: Homo sapiens

Regulation collected from pathway and interaction resources:
- AR (Androgen receptor) regulates transcription of [this gene product] [HTRIdb; PMID 20610535]
- Binding partners, no direction known: BECN1 [SPIKE; PMID 20562859]; PHC2 [HPRD, SPIKE; PMID 16169070, 16713569]

Intercellular roles and location: intracellular, transmembrane, transmembrane predicted

Target: AFG3L2
Identifier: Q9Y4W6
Protein name: Mitochondrial inner membrane m-AAA protease component AFG3L2